Possible Homo sapiens genes, matched automatically to the figure's text: LRP5, RUNX2, MMP13, COL10A1, CTNNB1, COL2A1, SOX9

Caption: Potential interactions between retinoid signaling and the Wnt/β-catenin pathway on the cellular level for growth plate chondrocytes during endochondral ossification. The inactive retinol is transported to the cell by retinoid binding protein and translocated into the cytoplasm by the transporter STRAT6, where it is transformed into the active retinoic acid (RA) [,,]. The retinoic acid is translocated into the nucleus by the cellular retinoic acid binding protein II (CRABP II) [,]. Binding of retinoic acid (RA) to the RA receptor would activate gene expression of Wnt proteins, receptors, and coreceptors which leads to an increased Wnt/β-catenin signaling followed by hypertrophic conversion []. RBP, retinoid binding protein; STRAT6, ”stimulated by retinoic acid“, receptor/Vit. A transporter; RDH, retinol dehydrogenase; RALDH, retinaldehyde dehydrogenase; RAR, retinoic acid receptor; RXR retinoic X receptor; CRABP II, cellular retinoic acid binding protein; RARE, retinoic acid response element; GSK3, glycogen synthase kinase 3 CoA co-activator; LRP, lipoprotein receptor related protein; LEF/TCF, lymphoid enhancer binding factor/transcription factor, ↑, upregulation, ↓, downregulation.
Paper: Attenuation of Hypertrophy in Human MSCs via Treatment with a Retinoic Acid Receptor Inverse Agonist. Moritz Riedl, et al. Int J Mol Sci. 2020 Feb;21(4):1444. PMC7073129, Figure 1
Pathway figure: Interactions between retinoid signaling and the Wnt/Beta-catenin pathway on the cellular level for growth plate chondrocytes during endochondral ossification
